Nlrp3 (NLR family, pyrin domain containing 3)
Mus musculus, PhosphoSitePlus regulatory sites

Protein type: Inhibitor
UniProt: Q8R4B8

Modified sites with a known effect (11):
- S3 phosphorylation: _____MTsVRCKLAQ | function: molecular association, regulation; activity, inhibited | protein binding: NLRP3 (disrupted); PYCARD (disrupted) | PMID 34518217; 36872329
- K22 acetylation: LEDVDLKkFKMHLED | function: activity, induced; molecular association, regulation | protein binding: ASCC1 (induced); NEK7 (induced) | note: NLRP3 inflammasome activation, oligomerization of NLRP3 | PMID 38110429
- Y132 phosphorylation: ICKKKKDyCKMYRRH | function: activity, inhibited | note: inhibits inflammasome assembly | PMID 32352641
- S194 phosphorylation: GRTKMRDsPMSSLKL | domain FISNA | function: protein stabilization; molecular association, regulation | protein binding: ABRAXAS2 (induced) | note: deubiquitination induced | PMID 30787184
- S291 phosphorylation: CKILRKPsRILFLMD | domain NACHT | function: activity, induced; ubiquitination | note: activate the NLRP3 iflammasome; inhibits NLRP3 inflammasome activation | PMID 27692610; 28716882
- S330 phosphorylation: RGDILLSsLIRKKLL | domain NACHT | function: phosphorylation | process: transcription, induced; signaling pathway regulation | note: regulation of AKT-STAT1 phosphorylation and AKT-STAT1-PRDX1-NF-kB signaling during inflammation | PMID 33087357
- K380 ubiquitylation: KRKEYFFkYFSNELQ | domain NACHT | function: protein degradation | PMID 33976226
- K565 ubiquitylation: VLLENYGkFEKGYLI | domain NLRC4_HD2 | function: activity, induced | note: inflammasome activation | PMID 33893171
- K687 ubiquitylation: GFFHNSPkEEEEERR | function: activity, induced | note: inflammasome activation | PMID 33893171
- S725 phosphorylation: VNCCLTSsFCRGLFS | function: activity, induced; molecular association, regulation | protein binding: NLRP3 (induced) | PMID 34480147
- S803 phosphorylation: KLVELDLsDNALGDF | domain LRR_6 | function: molecular association, regulation | protein binding: NEK7 (disrupted); PYCARD (disrupted) | PMID 34615873
